CACNG2: pathway-derived functional interactions
Reactome functional interaction network. Organism: Homo sapiens.

CACNG2 is acted on by [catalysis] CAMK2A, CAMK2B, CAMK2D, CAMK2G.
CACNG2 is functionally linked, without direction, to [same complex, shared input] ADAM23, LGI1.
CACNG2 is functionally linked, without direction, to [same complex] ADAM22, CACNA1A, CACNA1B, CACNB3, CACNB4, DLG4, MDM2.
CACNG2 is functionally linked, without direction, to [shared input] AKAP5, DLG1, EPB41L1, GRIA1, GRIA3, GRIA4, MYO6.